EIF6 (eukaryotic translation initiation factor 6)
Signalling relations curated in SPIKE. Organism: Homo sapiens.

- Interacts with: CRELD1 (IP) [PMID 16169070]; ABCF1 (IP) [PMID 16169070]; PFDN2 (Y2H) [PMID 17145710, 17353931]; PDHA1 (IP) [PMID 16169070]; ARF6 (Y2H) [PMID 17145710, 17353931]; BTF3 (Y2H) [PMID 17145710, 17353931]; CS (Y2H) [PMID 17145710]; PA2G4 (Y2H) [PMID 17145710, 17353931]; CSH1 (Y2H) [PMID 17145710]; OAT (Y2H) [PMID 17145710, 17353931]; DDOST (Y2H) [PMID 17145710, 17353931]; HIP1 (IP) [PMID 16169070]; MYDGF (Y2H) [PMID 17145710]; GTPBP4 (Y2H) [PMID 17145710, 17353931]; HAS1 (Y2H) [PMID 17145710, 17353931]; MRPS31 (IP) [PMID 16169070]; GDI2 (Y2H) [PMID 17145710, 17353931]; CBR1 (Y2H) [PMID 17145710, 17353931]; ACP1 (Y2H) [PMID 17145710]; CKMT1B (Y2H) [PMID 17145710, 17353931]; FUS (Y2H) [PMID 17145710, 17353931]; NPEPPS (Y2H) [PMID 17145710, 17353931]; ASPM (Y2H) [PMID 17145710, 17353931]; FH (Y2H) [PMID 17145710]; FIBP (Y2H) [PMID 17145710, 17353931]
- Interacts with: ATP5PO (Y2H) [PMID 17145710, 17353931]; IL25 (IP) [PMID 17353931]; CACYBP (Y2H) [PMID 17145710, 17353931]; EIF3E (Y2H) [PMID 17145710]; RRP15 (IP) [PMID 17353931]; RCC2 (Y2H) [PMID 17145710, 17353931]; LRIF1 (Y2H) [PMID 16169070]; CEP126 (Y2H) [PMID 16169070]; ALDH2 (IP) [PMID 16169070]; CCDC88A (IP) [PMID 17353931]; INTS6 (IP) [PMID 17353931]; VDAC1 (Y2H) [PMID 17145710]; WFS1 (IP) [PMID 16169070]; ANXA2 (Y2H) [PMID 17145710, 17353931]; UCHL1 (Y2H) [PMID 17145710]; UBE2I (Y2H) [PMID 17145710, 17353931]; PSMB1 (Y2H) [PMID 17145710, 17353931]; PSMB3 (Y2H) [PMID 17145710]; PRKCB (IP) [PMID 16189514]; PSME1 (IP) [PMID 16169070]; SEPTIN3 (IP) [PMID 16169070]; GANAB (Y2H) [PMID 17145710, 17353931]; POLA2 (IP) [PMID 16169070]; PRKAB1 (Y2H) [PMID 17145710, 17353931]; HSPA4L (Y2H) [PMID 17145710]
- Interacts with: PPP2CB (Y2H) [PMID 17145710]; PPP2R1A (Y2H) [PMID 17145710]; PSAT1 (IP) [PMID 17353931]; RPL6 (IP) [PMID 16169070]; RPL3 (IP) [PMID 17353931]; RPL34 (IP) [PMID 17353931]; UPF3B (IP) [PMID 16169070]; ADGRG6 (IP) [PMID 17353931]; RPS16 (Y2H) [PMID 17145710]; RRM1 (Y2H) [PMID 17145710, 17353931]; OFD1 (IP) [PMID 16169070]; LRRC59 (Y2H) [PMID 17145710, 17353931]; RUVBL1 (IP) [PMID 17353931]; RGS10 (Y2H) [PMID 17145710, 17353931]; YARS1 (Y2H) [PMID 17145710, 17353931]; AHSA1 (Y2H) [PMID 17145710, 17353931]; BCCIP (IP) [PMID 17353931]; ITGB4 (IP) [PMID 16713569]; KCND2 [PMID 15358149]; IMPDH2 (Y2H) [PMID 17145710, 17353931]; MAGOH (Y2H) [PMID 17145710, 17353931]; MCC (Y2H) [PMID 17145710]; GRPEL1 (Y2H) [PMID 17145710, 17353931]; MAD2L1 (Y2H) [PMID 17145710]; XRN2 (IP) [PMID 16189514]
- Interacts with: NUDT5 (Y2H) [PMID 17145710, 17353931]; HPF1 (Y2H) [PMID 16169070]; SIRT1 [PMID 18662547]; EIF1AX (Y2H) [PMID 17145710, 17353931]; SORBS1 (Y2H) [PMID 17145710, 17353931]; PAICS (Y2H) [PMID 17145710, 17353931]; FUNDC2 (IP) [PMID 16169070]; NUDC (Y2H) [PMID 17145710]; SHMT2 (Y2H) [PMID 17145710]; SEC13 (IP) [PMID 17353931]; OS9 (Y2H) [PMID 16169070]; KCNIP1 [PMID 15358149]; AKT1S1 (IP) [PMID 16169070]; FSCN1 (Y2H) [PMID 17145710, 17353931]; GIT1 (IP) [PMID 16169070]; ACAP3 (IP) [PMID 16169070]; ACTG1 (IP) [PMID 16169070]; APEX1 (Y2H) [PMID 17145710]; EIF3I (Y2H) [PMID 17145710, 17353931]; MCRS1 (Y2H) [PMID 17145710, 17353931]; RACK1 (IP) [PMID 14654845, 16189514]; EIF3K (Y2H) [PMID 17145710, 17353931]; ENOX1 (Y2H) [PMID 16169070]; TUFM (Y2H) [PMID 17145710, 17353931]; LRSAM1 (IP) [PMID 17353931]
- Interacts with: USP33 (IP) [PMID 16169070]; CMPK1 (Y2H) [PMID 17145710, 17353931]; MYL6 (Y2H) [PMID 17145710]; MXI1 (IP) [PMID 17353931]; SRPRB (Y2H) [PMID 17145710]; EEF1D (Y2H) [PMID 17145710, 17353931]; TPM3 (Y2H) [PMID 17145710]